Pathway figure: Role of carrier lipids in two systems
Paper: The Yeast RER2 Gene, Identified by Endoplasmic Reticulum Protein Localization Mutations, Encodes cis-Prenyltransferase,  a Key Enzyme in Dolichol Synthesis. Miyuki Sato, et al. Mol Cell Biol. 1999 Jan;19(1):471-483. PMC83905, F14

Caption: (A) Role of carrier lipids in two systems. The unit of peptidoglycan is preassembled on UP-P in prokayotes, whereas the core oligosaccharide complex in N glycosylation is synthesized on Dol-P in eukaryotes. Both lipids are derivatives of long-chain polyprenol. (B) Biosynthetic pathway of dolichol.
